MetaCyc pathway: astaxanthin dirhamnoside biosynthesis

1 reaction in ModelSEED biochemistry, ordered through shared intermediates.

1. rxn40536 | unnamed reaction | 2 GDP-D-rhamnose + 3,3'-dihydroxy-4,4'-diketo-beta,beta-carotene <=> 2 GDP + 2 H+ + astaxanthin dirhamnoside

Classes: C40 Carotenoid Biosynthesis; Tetraterpenoid Biosynthesis; Carotenoid Biosynthesis; Terpenoid Biosynthesis; Secondary Metabolite Biosynthesis